One subsystem of plata_orig_xml (BioModels MODEL2408040005), a genome-scale metabolic model of an unnamed organism: 9 reactions and 9 genes.

1. hexokinase, EC 2.7.1.1
   ATP + D_Glucose => ADP + D Glucose 6 phosphate + H  (cytoplasm)
   Genes: PFF1155w

2. hexokinase, EC 2.7.1.1
   ATP + D_Fructose => ADP + D Fructose 6 phosphate + H  (cytoplasm)
   Genes: PFF1155w

3. Mannose-6-phosphate isomerase, EC 5.3.1.8
   D Mannose 6 phosphate <=> D Fructose 6 phosphate  (cytoplasm)
   Genes: MAL8P1_156

4. GDP-L-fucose synthase, EC 1.1.1.271
   GDP 4 dehydro 6 deoxy D mannose + H + Nicotinamide adenine dinucleotide phosphate reduced => GDP L fucose + Nicotinamide adenine dinucleotide phosphate  (cytoplasm)
   Genes: PF10_0137

5. GDP-mannose 4,6-dehydratase, EC 4.2.1.47
   GDP D mannose => GDP 4 dehydro 6 deoxy D mannose + H2O  (cytoplasm)
   Genes: PF08_0077

6. hexokinase, EC 2.7.1.1
   ATP + D_Mannose => ADP + H + D Mannose 6 phosphate  (cytoplasm)
   Genes: PFF1155w

7. Phosphomannomutase, EC 5.4.2.8
   D Mannose 1 phosphate <=> D Mannose 6 phosphate  (cytoplasm)
   Genes: PF10_0169

8. Mannose 1 phosphate guanylyltransferase, EC 2.7.7.13
   GTP + H + D Mannose 1 phosphate => GDP D mannose + Diphosphate  (cytoplasm)
   Genes: (PF14_0774) or (PFL0675c)

9. Phosphofructokinase, EC 2.7.1.11
   ATP + tag6p_D => ADP + H + tagdp_D  (cytoplasm)
   Genes: (PF11_0294) or (PFI0755c)

Genes: PFF1155w, PF10_0137, PF08_0077, MAL8P1_156, PF10_0169, PF14_0774, PFL0675c, PF11_0294, PFI0755c

Subsystem: Carbohydrates MannoseFructoseMetabolism